Paics: innate immunity interactions
Curated in InnateDB. Organism: Mus musculus.

Eed interacts with Paics (physical association). coimmunoprecipitation, stem cell, embryo, PMID 24457600; affinity chromatography technology, PMID 24457600